MNXR197484: cyanidin 3-O-glucoside 7-O-glucosyltransferase

Reaction: Cyanidin 3,7-di-O-beta-D-glucoside (MNXM1370765) + H(+) (MNXM1) + (E)-ferulate (MNXM573) = Cyanidin 3-O-glucoside (MNXM1371016) + 1-O-[(E)-feruloyl]-beta-D-glucose (MNXM13920)
Mass and charge balanced.

The same reaction in each source database:
- ModelSEED rxn45062 (cyanidin 3-O-glucoside 7-O-glucosyltransferase): Cyanidin 3-O-glucoside + 1-Feruloyl-D-glucose = H+ + Ferulate + Cyanidin 3,7-di-O-beta-D-glucoside
